L-valine biosynthesis in Herpetosiphon aurantiacus (strain ATCC 23779 / DSM 785 / 114-95)

Class: Amino-acid biosynthesis

Sub-pathway: L-valine from pyruvate
Step 2 of 4: Ketol-acid reductoisomerase (NADP(+)), gene ilvC (Haur_4447), UniProt A9AZM5, EC 1.1.1.86
  (2R)-2,3-dihydroxy-3-methylbutanoate + NADP(+) = (2S)-2-acetolactate + NADPH + H(+) [RHEA:22068]
  (2R,3R)-2,3-dihydroxy-3-methylpentanoate + NADP(+) = (S)-2-ethyl-2-hydroxy-3-oxobutanoate + NADPH + H(+) [RHEA:13493]
  Cofactors: Mg(2+)
  Evidence for the pathway: by sequence model
